Equation: O-phospho-L-threonyl-[myosin light chain] + H2O = L-threonyl-[myosin light chain] + phosphate
Left side:
- O-phospho-L-threonyl-[myosin light chain]: GENERIC:13687; reactive part O-phospho-L-threonine residue (CHEBI:61977)
- H2O [water]: CHEBI:15377; formula H2O, charge 0; SMILES O
Right side:
- L-threonyl-[myosin light chain]: GENERIC:13686; reactive part L-threonine residue (CHEBI:30013)
- phosphate [hydrogenphosphate]: CHEBI:43474; formula HO4P, charge -2; SMILES O=P([O-])([O-])O
Reaction SMILES (left to right): *N[C@H](C(*)=O)[C@@H](C)OP(=O)([O-])[O-].[H]O[H]>>*N[C@H](C(*)=O)[C@@H](C)O.O=P([O-])([O-])O
Status: approved, chemically balanced.
Specific form of: O-phospho-L-threonyl-[protein] + H2O = L-threonyl-[protein] + phosphate (RHEA:47004)

Enzymes curated in Swiss-Prot (9 proteins, 9 organisms):
- Gallus gallus (Chicken): PPP1CB (P62207; experimental; PMID:1336455)
- Oryctolagus cuniculus (Rabbit): PPP1CB (P62143; experimental; PMID:1336456)
- Bos taurus (Bovine): PPP1CB (Q3SWW9)
- Canis lupus familiaris (Dog) (Canis familiaris): PPP1CB (Q8MJ47)
- Homo sapiens (Human): PPP1CB (P62140)
- Mus musculus (Mouse): Ppp1cb (P62141)
- Pongo abelii (Sumatran orangutan) (Pongo pygmaeus abelii): PPP1CB (Q5R740)
- Rattus norvegicus (Rat): Ppp1cb (P62142)
- Sus scrofa (Pig): PPP1CB (P61292)

Literature: PMID:1336456, PMID:6304072, PMID:1336455

Enzyme classification: EC 3.1.3.53, [myosin-light-chain] phosphatase
Gene Ontology function: GO:0004722 protein serine/threonine phosphatase activity
Rhea entry RHEA:53988.
